TBX20-HDAC2 repressor complex
Homo sapiens, CORUM

Functions: negative regulation of DNA-templated transcription
Cell line: HEK293cells
Purification: anti tag coimmunoprecipitation
Reference: PMID 24024827

Subunits (2):
- TBX20 (T-box transcription factor 20): T-box transcription factor TBX20
- HDAC2 (histone deacetylase 2): Histone deacetylase 2
